Enzyme class EC 1.9.99.-: Oxidoreductases > Acting on a heme group of donors > With other acceptors

Members:

- EC 1.9.99.1: Transferred entry: 1.9.98.1 (Transferred entry: 1.16.2.1)
